Kinase: SRC (SRC proto-oncogene, non-receptor tyrosine kinase)
Species: Bos taurus
Database: PhosphoSitePlus kinase-substrate dataset
Notation: residue and position, then seven residues on each side, with modifiable residues in lower case

Substrates (7):
- GRK2 (G protein-coupled receptor kinase 2): Y92 FyEEIKKyEKLETEE in RGS (in vivo, human kinase); Y86 AKPLVEFyEEIKKyE in RGS (in vivo, human kinase); Y13 AVLADVSyLMAMEKS (in vivo, human kinase)
- NOS3 (nitric oxide synthase 3): Y83 WELGSITyDTLCAQS (in vivo and in vitro, human kinase)
- SYN1 (synapsin I): Y301 VVALTKTyATTEPFI in Synapsin_C (in vitro, human kinase)
- TUFM (Tu translation elongation factor, mitochondrial): Y266 LLPVESVySIPGRGT (in vitro, human kinase); Y357 QKVEAQVyILTKEEG in GTP_EFTU_D3 (in vitro, human kinase); Y115 INAAHVEySTAARHY in GTP_EFTU (in vitro, human kinase); Y246 LLDAVDTyIPVPTRD in GTP_EFTU (in vitro, human kinase); Y92 GGAKFKKyEEIDNAP in GTP_EFTU (in vitro, human kinase)
- PFN1 (profilin 1): Y129 GMINKKCyEMASHLR in Profilin (in vivo, human kinase)
- GNAT1 (G protein subunit alpha transducin 1): Y142 CFDRASEyQLNDSAG in G-alpha (in vivo, human kinase)
- CD163L1 (CD163 molecule-like 1): Y1326 DALAEAVyEELDYLL (in vivo, human kinase)
